Pyridoxine 5'-phosphate biosynthesis in Xanthomonas campestris pv. campestris (strain 8004)

Class: Cofactor biosynthesis

Sub-pathway: pyridoxine 5'-phosphate from D-erythrose 4-phosphate
Step 3 of 5: Phosphoserine aminotransferase, gene serC (XC_2645), UniProt Q4UTC9, EC 2.6.1.52
  O-phospho-L-serine + 2-oxoglutarate = 3-phosphooxypyruvate + L-glutamate [RHEA:14329]
  4-(phosphooxy)-L-threonine + 2-oxoglutarate = (R)-3-hydroxy-2-oxo-4-phosphooxybutanoate + L-glutamate [RHEA:16573]
  Cofactors: pyridoxal 5'-phosphate
  Location: Cytoplasm
  Function: Catalyzes the reversible conversion of 3-phosphohydroxypyruvate to phosphoserine and of 3-hydroxy-2-oxo-4-phosphonooxybutanoate to phosphohydroxythreonine.
  Evidence for the pathway: by sequence model
Step 4 of 5: 4-hydroxythreonine-4-phosphate dehydrogenase, gene pdxA (XC_3439), UniProt Q4UR40, EC 1.1.1.262
  4-(phosphooxy)-L-threonine + NAD(+) = 3-amino-2-oxopropyl phosphate + CO2 + NADH [RHEA:32275]
  Cofactors: Zn(2+), Mg(2+), Co(2+)
  Location: Cytoplasm
  Evidence for the pathway: by sequence model
Step 5 of 5: Pyridoxine 5'-phosphate synthase, gene pdxJ (XC_0012), UniProt Q4V0R7, EC 2.6.99.2
  3-amino-2-oxopropyl phosphate + 1-deoxy-D-xylulose 5-phosphate = pyridoxine 5'-phosphate + phosphate + 2 H2O + H(+) [RHEA:15265]
  Location: Cytoplasm
  Function: Catalyzes the complicated ring closure reaction between the two acyclic compounds 1-deoxy-D-xylulose-5-phosphate (DXP) and 3-amino-2-oxopropyl phosphate (1-amino-acetone-3-phosphate or AAP) to form pyridoxine 5'-phosphate (PNP) and inorganic phosphate.
  Evidence for the pathway: by sequence model
